Caption: Distribution of pathway sinks on the SOM map depending on pathway topology. (A) The sink nodes NFBkB and RAC1 of the BCR pathway are located in opposite corners of the portrait reflecting their anticorrelated profiles. (B) In contrast, the sinks of the unbranched Hedgehog signaling pathway are located in the same position on the SOM portrait.
Paper: Cartography of Pathway Signal Perturbations Identifies Distinct Molecular Pathomechanisms in Malignant and Chronic Lung Diseases. Arsen Arakelyan, et al. Front Genet. 2016;7:79. PMC4859092, F5
Pathway figure: Distribution of pathway sinks on the SOM map depending on pathway topology
